Pathway: UMP biosynthesis via salvage pathway
Organism: Geobacter sp. (strain M21)

Class: Pyrimidine metabolism

Sub-pathway: UMP from uracil
Step 1 of 1: Uracil phosphoribosyltransferase, gene upp (GM21_0480), UniProt C6DZH8, EC 2.4.2.9
  UMP + diphosphate = 5-phospho-alpha-D-ribose 1-diphosphate + uracil [RHEA:13017]
  Cofactors: Mg(2+)
  Regulation: Allosterically activated by GTP.
  Evidence for the pathway: by sequence model
